Pathway figure: Expression of transcripts conferring flower color in Medicago sativa ssp
Paper: The Medicago sativa gene index 1.2: a web-accessible gene expression atlas for investigating expression differences between Medicago sativa subspecies. Jamie A. O’Rourke, et al. BMC Genomics. 2015;16(1):502. PMC4492073, F4

Caption: Expression of transcripts conferring flower color in Medicago sativa ssp. sativa (B47) and Medicago sativa ssp. falcata (F56). Expression patterns comparing B47 and F56 are presented as heat map blocks. a Anthocyanin biosynthesis. Early in the pathway, transcripts are up-regulated 2-fold in B47 compared to F56 (blue blocks). This results in increased delphinidin, the anthocyanin that confers blue coloration to flowers. b Carotenoid biosynthesis. Transcripts involved in the conversions of trans-lycopene to δ-carotene and β-cryptoxinthin to zeantin, are up regulated 17- and 6-fold, respectively, in F56 (yellow blocks). The increased carotene synthesis is responsible for the orange and yellow flower color, characteristic of F56
